20alpha-hydroxy-5alpha-pregnane-3-one + NADPH + H(+) = 3alpha,20alpha-dihydroxy-5alpha-pregnane + NADP(+)
Rhea reaction RHEA:84187

Left side:
- 20alpha-hydroxy-5alpha-pregnane-3-one [5alpha-Pregnan-20alpha-ol-3-one]: CHEBI:81469; formula C21H34O2, charge 0; SMILES C[C@H](O)[C@H]1CC[C@H]2[C@@H]3CC[C@H]4CC(=O)CC[C@]4(C)[C@H]3CC[C@]12C
- NADPH [NADPH(4−)]: CHEBI:57783; formula C21H26N7O17P3, charge -4; SMILES NC(=O)C1=CN([C@@H]2O[C@H](COP(=O)([O-])OP(=O)([O-])OC[C@H]3O[C@@H](n4cnc5c(N)ncnc54)[C@H](OP(=O)([O-])[O-])[C@@H]3O)[C@@H](O)[C@H]2O)C=CC1
- H(+) [hydron]: CHEBI:15378; formula H, charge 1; SMILES [H+]
Right side:
- 3alpha,20alpha-dihydroxy-5alpha-pregnane [5alpha-Pregnane-3alpha,20alpha-diol]: CHEBI:81470; formula C21H36O2, charge 0; SMILES C[C@H](O)[C@H]1CC[C@H]2[C@@H]3CC[C@H]4C[C@H](O)CC[C@]4(C)[C@H]3CC[C@]12C
- NADP(+) [NADP(3−)]: CHEBI:58349; formula C21H25N7O17P3, charge -3; SMILES NC(=O)c1ccc[n+]([C@@H]2O[C@H](COP(=O)([O-])OP(=O)([O-])OC[C@H]3O[C@@H](n4cnc5c(N)ncnc54)[C@H](OP(=O)([O-])[O-])[C@@H]3O)[C@@H](O)[C@H]2O)c1
Reaction SMILES (left to right): [H][C@@]12CC[C@]3([H])[C@]([H])(CC[C@@]4(C)[C@@]3([H])CC[C@]4([H])[C@H](C)O)[C@@]1(C)CCC(=O)C2.NC(=O)C1=CN([C@@H]2O[C@H](COP(=O)([O-])OP(=O)([O-])OC[C@H]3O[C@@H](N4C=NC5=C4N=CN=C5N)[C@H](OP(=O)([O-])[O-])[C@@H]3O)[C@@H](O)[C@H]2O)C=CC1.[H+]>>[H][C@@]12CC[C@]3([H])[C@]([H])(CC[C@@]4(C)[C@@]3([H])CC[C@]4([H])[C@H](C)O)[C@@]1(C)CC[C@@H](O)C2.NC(=O)C1=CC=C[N+]([C@@H]2O[C@H](COP(=O)([O-])OP(=O)([O-])OC[C@H]3O[C@@H](N4C=NC5=C4N=CN=C5N)[C@H](OP(=O)([O-])[O-])[C@@H]3O)[C@@H](O)[C@H]2O)=C1
Status: approved, chemically balanced.
Cross-references: KEGG R08960

Enzymes curated in Swiss-Prot (9 proteins, 5 organisms):
- Homo sapiens (Human): AKR1C4, Aldo-keto reductase family 1 member C4 (P17516; physiological direction left-to-right; experimental; PMID:12604236); AKR1C2, Aldo-keto reductase family 1 member C2 (P52895; physiological direction left-to-right; experimental; PMID:12604236); AKR1C1, Aldo-keto reductase family 1 member C1 (Q04828; physiological direction left-to-right; experimental; PMID:12604236)
- Macaca fuscata fuscata (Japanese macaque): AKR1C4, Aldo-keto reductase family 1 member C4 (Q95JH4; physiological direction left-to-right; experimental; PMID:15618685); AKR1C1, Aldo-keto reductase family 1 member C1 (Q95JH6; physiological direction left-to-right; by similarity)
- Bos taurus (Bovine): AKR1C4, Aldo-keto reductase family 1 member C4 (P52898; physiological direction left-to-right; by similarity)
- Macaca fascicularis (Crab-eating macaque) (Cynomolgus monkey): AKR1C4, Aldo-keto reductase family 1 member C4 (Q95JH5; physiological direction left-to-right; by similarity); AKR1C1, Aldo-keto reductase family 1 member C1 (Q95JH7; physiological direction left-to-right; by similarity)
- Pongo abelii (Sumatran orangutan) (Pongo pygmaeus abelii): AKR1C1, Aldo-keto reductase family 1 member C1 (Q5REQ0; physiological direction left-to-right; by similarity)

Literature: PMID:12604236
